Reaction catalysed:
- strychnine + reduced [NADPH--hemoprotein reductase] + O2 = 10-hydroxystrychnine + oxidized [NADPH--hemoprotein reductase] + H2O + H(+)
Rhea reactions: strychnine + reduced [NADPH--hemoprotein reductase] + O2 = 10-hydroxystrychnine + oxidized [NADPH--hemoprotein reductase] + H2O + H(+) (RHEA:80931)
Cofactors recorded on its proteins: heme (1)
Pathways recorded on its proteins:
- Alkaloid biosynthesis (1)

Swiss-Prot proteins (1 in 1 organisms):
- Strychnos nux-vomica (Poison nut) (Strychnine tree): 10H (P0DO85)

This is EC 1.14.14.189, strychnine 10-hydroxylase.
Other names: CYP82D36
Class: Oxidoreductases (EC 1.-.-.-) > Acting on paired donors, with incorporation or reduction of molecular oxygen. The oxygen incorporated need not be derived from O2 (EC 1.14.-.-) > With reduced flavin or flavoprotein as one donor, and incorporation of one atom of oxygen (EC 1.14.14.-)
Comments:
- A cytochrome P450 (heme-thiolate) protein.
- The enzyme, isolated from the tree Strychnos nux-vomica, participates in the biosynthesis of brucine.
